A compound

Properties:
  Formula: C11H22O7P2(C4H6)n

Reactions:
  poly-cis-Polyprenyl diphosphate + Isopentenyl diphosphate <=> this compound + Diphosphate (R08400, EC 2.5.1.20)

This compound is poly-cis-Polyprenyl diphosphate longer by one C5 unit.
KEGG compound C16689

Cross-references:
  PubChem: 51091011
  ChEBI: 16818
